Automatic matches of the figure's words to Homo sapiens gene names (unchecked): WNT10B, WNT8B, WNT9A, WNT1, BCR, GSK3B, WNT7B, WNT2B, WNT2, WNT8A, WNT11, WNT7A, WNT16, WNT4, WNT3A, WNT6, WNT10A, WNT3, WNT5B, WNT9B, WNT5A

Caption: Indirubin, which can be derived from the Chinese herbal medicine Qingdai, is a potent inhibitor of GSK-3β, a key intermediate in the WNT pathway.
Paper: Stem cell signaling as a target for novel drug discovery: recent progress in the WNT and Hedgehog pathways. Songzhu Michael An, et al. Acta Pharmacol Sin. 2013 Jun;34(6):777-783. PMC4002899, F4
Pathway figure: Indirubin is a potent inhibitor of GSK-3B, a key intermediate in the WNT pathway
